# References for The Malonate:Na+ Symporter (MSS) Family (TC 2.A.70)

Chohnan, S., Y. Kurusu, H. Nishihara, and Y. Takamura. (1999). Cloning and characterization of mdc genes encoding malonate decarboxylase from Pseudomonas putida. FEMS Microbiol. Lett. 174: 311-319.
Schaffitzel, C., M. Berg, P. Dimroth, and K.M. Pos. (1998). Identification of an Na+-dependent malonate transporter of Malonomonas rubra and its dependence on two separate genes. J. Bacteriol. 180: 2689-2693.